Proposed working model underpinning that decreased ATF4 disrupted ovulation
ATF4 Contributes to Ovulation via Regulating COX2/PGE2 Expression: A Potential Role of ATF4 in PCOS. Fangfang Di, et al. Front Endocrinol (Lausanne). 2018;9:669. PMC6249970, Figure 6

A proposed working model underpinning that decreased ATF4 disrupted ovulation. hCG activated the PI3K/AKT signaling pathway and then stimulated ATF4 expression in hGCs. The increased ATF4 transcripts directly bound to the promoter of COX2, which enhanced the transcription of COX2 and the synthesis of PGE2 to consequently facilitate COC expansion and ovulation.

Candidate Homo sapiens genes, from OCR of the figure and alias matching: CGB3, PIK3CD, PIK3CA, PIK3CB, AKT1, AKT2, ATF4, CGA, PIK3R6, PIK3R5, PIK3R4, PIK3R3, AKT3, PIK3CG
